MNXR110500: reaction in the MetaNetX namespace

Reaction: tropate (MNXM2872) = L-phenylalanine (MNXM741664)
Not balanced or not checked.
Compounds:
- tropate (MNXM2872; chebi:17000), C9H9O3, charge -1, SMILES O=C([O-])C(CO)C1=CC=CC=C1
- L-phenylalanine (MNXM741664; chebi:58095), C9H11NO2, charge 0, SMILES [NH3+][C@@H](CC1=CC=CC=C1)C(=O)[O-]

The same reaction in each source database:
- KEGG R06744: L-Phenylalanine <=> Tropate
- ModelSEED rxn39766: L-Phenylalanine = Tropate
